Methacholine Drug Metabolism (PW132402)

Organism: Homo sapiens
Category: Metabolic

Summary
Methacholine is a drug that is not metabolized by the human body as determined by current research and biotransformer analysis. Methacholine passes through the liver and is then excreted from the body mainly through the kidney.

Proteins
Solute carrier organic anion transporter family member 1B1 (SLCO1B1, Q9Y6L6)

Compounds and other labels in the diagram
Liver; Methacholine

References
PMID 29126136